D-PDMP inhibits ox-LDL induced LCS activity and atherosclerosis development
Inhibition of Glycosphingolipid Synthesis Ameliorates Atherosclerosis and Arterial Stiffness in Apo E−/− Mice and Rabbits Fed a High Fat and Cholesterol Diet. Subroto Chatterjee, et al. Circulation. ;129(23):2403-2413. PMC4053506, F8

D-PDMP inhibits ox-LDL induced LCS activity and atherosclerosis development. Oxidized LDL (ox-LDL) activates LacCer synthase (LCS) to produce large quantities of LacCer, which stimulates the activity of NADPH oxidase. Concomitantly, there is an increase in the generation of superoxide radicals (ROS). ROS mediates p44MAPK phosphorylation thereby stimulating c-fos expression, promoting cell proliferation of vascular-smooth-muscle cells further to angiogenesis and generation of atherosclerosis. D-PDMP, a potent inhibitor of LCS, impaired ox-LDL mediated induction of LCS activity thereby inhibiting the above pathway.

Candidate Homo sapiens genes, from OCR of the figure and alias matching: MICE, ABCA1, CYP7A1, HMGCR, LPL, SREBF1, CD36, SREBF2
